Possible Homo sapiens genes, matched automatically to the figure's text: ACSM3, MFAP1, ENAH

Caption: The biosynthetic pathway of vitamin K in E. coli and Synechocystis sp. PCC 6803. The E. coli Men enzymes and the protein number of their orthologs in Synechocystis (brackets) corresponding to each known step are indicated. MenF, isochorismate synthase; MenD, SEPHCHC synthase; MenH, SHCHC synthase (note that this enzyme is currently mis-annotated in most databases as DHNA-CoA thioesterase); MenC, OSB synthase; MenE, OSB-CoA ligase; MenB, DHNA synthase; MenA, DHNA prenyltransferase; MenG, demethylmenaquinone/demethylphylloquinone methyltransferase. SEPHCHC, 2-succinyl-5-enolpyruvyl-6-hydroxy-3-cyclohexene-1-carboxylic acid; SHCHC, (1R,6R)-2-succinyl-6-hydroxy-2,4-cyclohexadiene-1-carboxylic acid.
Paper: A dedicated thioesterase of the Hotdog-fold family is required for the biosynthesis of the naphthoquinone ring of vitamin K1. Joshua R. Widhalm, et al. Proc Natl Acad Sci U S A. 2009 Apr 7;106(14):5599-5603. PMC2660889, F1
Pathway figure: The biosynthetic pathway of vitamin K in E
